MNXR160787: Phosphatidylinositol 4-kinase (20:5(5Z,8Z,11Z,14Z,17Z)/18:2(9Z,12Z))

Reaction: Phosphatidylinositol(20:5(5Z,8Z,11Z,14Z,17Z)/18:2(9Z,12Z)) (MNXM1093623) + ATP (MNXM3) = 1-Phosphatidyl-1D-myo-inositol 4-phosphate(20:5(5Z,8Z,11Z,14Z,17Z)/18:2(9Z,12Z)) (MNXM1093679) + ADP (MNXM40333)
Not balanced or not checked.

The same reaction in each source database:
- BiGG PIP4K_EPA_LNA_c (Phosphatidylinositol 4-kinase (20:5(5Z,8Z,11Z,14Z,17Z)/18:2(9Z,12Z))): ADP C10H12N5O10P2 + H+ + 1-Phosphatidyl-1D-myo-inositol 4-phosphate(20:5(5Z,8Z,11Z,14Z,17Z)/18:2(9Z,12Z)) = ATP C10H12N5O13P3 + Phosphatidylinositol(20:5(5Z,8Z,11Z,14Z,17Z)/18:2(9Z,12Z))
